MNXR102069: Nitrite reductase (NADPH)

Reaction: nitrite + 4 H(+) + 3 NADPH = ammonium hydroxide + 3 NADP(+) + H2O
Mass and charge balanced.
Compounds:
- nitrite (MNXM107; chebi:16301), NO2, charge -1, SMILES O=N[O-]
- H(+) (MNXM1; mnx:PROTON), H, charge 1, SMILES [H+]
- NADPH (MNXM738702; chebi:57783), C21H26N7O17P3, charge -4, SMILES NC(=O)C1=CN([C@@H]2O[C@H](COP(=O)([O-])OP(=O)([O-])OC[C@H]3O[C@@H](N4C=NC5=C4N=CN=C5N)[C@H](OP(=O)([O-])[O-])[C@@H]3O)[C@@H](O)[C@H]2O)C=CC1
- ammonium hydroxide (MNXM146119; chebi:18219), H5NO, charge 0, SMILES [H][N+]([H])([H])[H].[H][O-]
- NADP(+) (MNXM5; chebi:58349), C21H25N7O17P3, charge -3, SMILES NC(=O)C1=CC=C[N+]([C@@H]2O[C@H](COP(=O)([O-])OP(=O)([O-])OC[C@H]3O[C@@H](N4C=NC5=C4N=CN=C5N)[C@H](OP(=O)([O-])[O-])[C@@H]3O)[C@@H](O)[C@H]2O)=C1
- H2O (WATER; mnx:WATER), H2O, charge 0, SMILES [H]O[H]
EC numbers: 1.7.1.4 (nitrite reductase [NAD(P)H])

The same reaction in each source database:
- BiGG NTRIRy (Nitrite reductase (NADPH)): H2O H2O + 3 Nicotinamide adenine dinucleotide phosphate + Ammonium hydroxide = 4 H+ + 3 Nicotinamide adenine dinucleotide phosphate - reduced + Nitrite
- ModelSEED rxn14395 (ammonium-hydroxide:NAD(P)+ oxidoreductase; R00789): H2O + 3 NADP + NH4OH = 3 NADPH + 4 H+ + Nitrite
